STRADB (STE20-related kinase adaptor beta)
Signalling relations curated in SPIKE. Organism: Homo sapiens.

- Interacts with: CAB39 (Y2H) [PMID 14676191, 17145710]; TRAF6 (IP) [PMID 16189514]; STK11 (Y2H) [PMID 14676191, 17145710]; XIAP (IP) [PMID 16189514]; GRB2 (Y2H) [PMID 18624398]